Curated chemical-gene interactions, Comparative Toxicogenomics Database
Organism: Cyprinus carpio

The compound results in increased activity of protein:
- ESR1 (PMID 22000336)

Effects on cell and tissue processes:
- the compound results in increased positive regulation of DNA-binding transcription factor activity, in HEK293 Cells (PMID 21721020)
- [the compound results in increased positive regulation of DNA-binding transcription factor activity] which results in increased positive regulation of intracellular estrogen receptor signaling pathway, in HEK293 Cells (PMID 21721020)

Compound: Estrone (MeSH D004970)
